Kinetic measurements of one enzymatic reaction
Homo sapiens: acetate---CoA ligase (EC 6.2.1.1). Source: Characterization of the CoA ligases of human liver mitochondria catalyzing the activation of short- and medium-chain fatty acids and xenobiotic carboxylic acids (PMID 10434065).
  - forward direction; tissue liver; pH 8, 30 °C; Vmax 5.5e-07 mol s^-1 g^-1, concentration(ATP) 0.003 M, concentration(Coenzyme A) 0.00025 M, Km(Butanoate) 0.00025 M
Homo sapiens: butyrate---CoA ligase (EC 6.2.1.2). Source: Characterization of the CoA ligases of human liver mitochondria catalyzing the activation of short- and medium-chain fatty acids and xenobiotic carboxylic acids (PMID 10434065).
  - forward direction; tissue liver; pH 8, 30 °C; Vmax 4e-07 ± 3.333e-08 mol s^-1 g^-1, Km(Butanoate) 0.00057 ± 0.00019 M, concentration(Coenzyme A) 0.00025 M, concentration(ATP) 0.003 M, Vmax/Km(Butanoate) 0.0007 l g^-1 s^-1
Homo sapiens: butyrate---CoA ligase (EC 6.2.1.2), ACSM2B (Q68CK6). Source: Characterization of the CoA ligases of human liver mitochondria catalyzing the activation of short- and medium-chain fatty acids and xenobiotic carboxylic acids (PMID 10434065).
  - forward direction; tissue liver; pH 8, 30 °C; concentration(ATP) 0.003 M, Vmax 4.5e-07 ± 5e-08 mol s^-1 g^-1, Vmax/Km(Butanoate) 0.00055 l g^-1 s^-1, Km(Butanoate) 0.0008 ± 0.00019 M, concentration(Coenzyme A) 0.00025 M
Methanothermobacter thermautotrophicus: acetate---CoA ligase (EC 6.2.1.1). Source: Characterization of the Acyl Substrate Binding Pocket of Acetyl-CoA Synthetase (PMID 16981708).
  - forward direction
  values for mutant Ile312Ala, pH 7.5, 65.0 °C: Km(Butanoate) 0.1364 M, kcat(Butanoate) 0.47 s^-1, kcat/Km(Butanoate) 3.4 M^-1 s^-1
  values for mutant Val388Ala, pH 7.5, 65.0 °C: Km(Butanoate) 0.1519 M, kcat(Butanoate) 1.56 s^-1, kcat/Km(Butanoate) 10 M^-1 s^-1
  values for mutant Trp416Gly, pH 7.5, 65.0 °C: Km(Butanoate) 0.0392 M, kcat(Butanoate) 10.8 s^-1, kcat/Km(Butanoate) 270 M^-1 s^-1
Ralstonia solanacearum: propionate---CoA ligase (EC 6.2.1.17), prpE (Q8XZ86). Source: Propionyl-coenzyme A synthetases of Ralstonia solanacearum and Salmonella choleraesuis display atypical kinetics (PMID 14706841).
  - forward direction; rate law Hill Cooperativity; recombinant; pH 8, 37 °C; concentration(ATP) 0.005 M, kcat 1.7 ± 0.05 s^-1, Hill coefficient(Butanoate) 0.84, concentration(Coenzyme A) 0.0025 M, S_half(Butanoate) 0.013 ± 0.00085 M, kcat/Km(Butanoate) 130 M^-1 s^-1
Salmonella enterica: propionate---CoA ligase (EC 6.2.1.17). Source: Propionyl-coenzyme A synthetases of Ralstonia solanacearum and Salmonella choleraesuis display atypical kinetics (PMID 14706841).
  - forward direction; rate law Hill Cooperativity; recombinant; pH 7, 37 °C; S_half(Butanoate) 0.082 ± 0.005 M, concentration(ATP) 0.005 M, Hill coefficient(Butanoate) 0.96, concentration(Coenzyme A) 0.0025 M, kcat/Km(Butanoate) 10 M^-1 s^-1, kcat 0.87 ± 0.03 s^-1

Reaction: ATP + Coenzyme A + Butanoate <-> Diphosphate + AMP + Butanoyl-CoA (SABIO-RK)